Curated chemical-gene interactions, Comparative Toxicogenomics Database
Organism: Enchytraeus albidus

The compound results in decreased expression of mRNA:
- GDF11, ILKAP (PMID 21892792)

Compound: phenmedipham (MeSH C100128)
